Organism: Homo sapiens
Source: CORUM
Cell line: HEK293 cells
Purification: anti bait coimmunoprecipitation
Reference: PMID 16394098

Subunits (3):
- HSP90AB1 (heat shock protein 90 alpha family class B member 1): Heat shock protein HSP 90-beta
- IRF3 (interferon regulatory factor 3): Interferon regulatory factor 3
- TBK1 (TANK binding kinase 1): Serine/threonine-protein kinase TBK1

Complex: HSP90AB1-IRF3-TBK1 complex
Hsp90 forms a dynamic complex with IRF3 and TBK1. This complex is essential for IRF3 activation in response to Sendai virus. Hsp90 is important for stabilizing TBK1 and promoting IRF3 phosphorylation by TBK1 in response to virus infection. Since the authors did not specify HSP90, we used HSP90AB1.
Synonyms: TBK1-Hsp90-IRF3 complex; IRF3-HSP90-TBK1 complex
Functions: pattern recognition receptor signaling pathway; toll-like receptor signaling pathway; response to virus; positive regulation of type I interferon production; innate immune response; defense response to virus
